# Fibrinogen I 125 (USAN)
KEGG drug D04182
Also called: Fibrinogen (125I) (INN); Ibrin (TN)

Efficacy
  Diagnostic aid (vascular patency), Radioactive agent

Classification
  Anatomical Therapeutic Chemical (ATC) classification > V VARIOUS > V09 DIAGNOSTIC RADIOPHARMACEUTICALS > V09G CARDIOVASCULAR SYSTEM > V09GB Iodine (125I) compounds > V09GB01 Fibrinogen (125I)

Comment
  ATC code: V09GB01

Cross-references
  PubChem: 47206128
